ACTN4
Organism: Homo sapiens
Identifier: O43707
Protein name: Alpha-actinin-4

Regulation collected from pathway and interaction resources:
1. CAMK2G (Calcium/calmodulin-dependent protein kinase type II subunit gamma) acts on ACTN4 [HPRD, PhosphoPoint, SPIKE; PMID 11160423, 16713569]
2. E2F1 (Transcription factor E2F1) activates ACTN4 [ACSN, SPIKE; PMID 15897325, 18319725]
3. MAP3K3 (Mitogen-activated protein kinase kinase kinase 3) acts on ACTN4 [PhosphoPoint, SPIKE; PMID 14743216, 17145710]
4. RIPK3 (Receptor-interacting serine/threonine-protein kinase 3) acts on ACTN4 [PhosphoPoint, SPIKE; PMID 14743216, 17145710]
5. CAMK2A (Calcium/calmodulin-dependent protein kinase type II subunit alpha) acts on ACTN4 [HPRD, PhosphoPoint; PMID 11160423]
6. CAMK2B (Calcium/calmodulin-dependent protein kinase type II subunit beta) acts on ACTN4 [HPRD, PhosphoPoint; PMID 11160423]
7. PTK2 (Focal adhesion kinase 1) activates (majority of sources) or inhibits ACTN4 [SIGNOR, Wang, iPTMnet; PMID 23454549]
8. Signalling regulators without a cited paper, each activates ACTN4: RAC1, RHOA [Wang]
9. AR (Androgen receptor) regulates transcription of ACTN4 [HTRIdb; PMID 20610535]
10. HDAC7 (Histone deacetylase 7) represses transcription of ACTN4 [TRRUST; PMID 16980305]
11. hsa-miR-124-3p targets the mRNA of ACTN4 [miRTarBase; PMID 33330445]
12. hsa-miR-142-5p targets the mRNA of ACTN4 [miRTarBase; PMID 38632655]
13. Phosphorylation at Tyr4 by PTK2 [SIGNOR; PMID 23454549]
14. Phosphorylation at Tyr31 by PTK2 [SIGNOR; PMID 23454549]
15. Phosphorylation at Tyr265 by PTK2 [SIGNOR; PMID 23454549]
16. Binding partners, no direction known: ACTB [KEGG, Wang]; ACTC1 [HPRD, SPIKE; PMID 12042308, 16713569]; ACTN3 [HPRD, HuRI, InnateDB; PMID 10656685, 25416956]; ACTN4 [HINT, NetPath; PMID 18164029, 22351778, 18215660]; ADORA2A [HPRD, SPIKE; PMID 12837758, 16713569]; ATP6V1B1 [HPRD, SPIKE; PMID 10915794, 16713569]; CDH1 [Lit-BM-17, SPIKE; PMID 16212417, 17145710]; COIL [HPRD, SPIKE; PMID 16713569]; COL17A1 [HPRD, Lit-BM-17, SPIKE; PMID 11739652, 16713569]; CTNNA1 [KEGG, Wang]; CTNNB1 [IntAct, Lit-BM-17; PMID 16204054, 25241761]; EGFR [HINT, Lit-BM-17; PMID 24658140, 25402006]; FN1 [Lit-BM-17, Wang; PMID 19738201]; GSN [HPRD, SPIKE; PMID 11733011, 16713569]; HGS [BioGRID, Lit-BM-17; PMID 26819309, 15772161]; IQGAP1 [HINT, IntAct; PMID 22662192, 26496610]; ITGB1 [HPRD, SPIKE, Wang; PMID 2116421, 16713569]; LMO7 [KEGG, Wang]; LRRC7 [HPRD, SPIKE; PMID 11160423, 16713569]; MAGI1 [HPRD, KEGG, LMPID, SPIKE, Wang; PMID 12042308, 16713569]; MICALL2 [HuRI, KEGG]; MYOZ1 [HPRD, SPIKE; PMID 16189514, 16713569]; MYOZ2 [HINT, HPRD, HuRI, InnateDB, IntAct, SPIKE; PMID 25910212, 26871637, 16189514, 25416956, 19447967, 32296183, 16713569]; NEB [HPRD, SPIKE; PMID 11882289, 16713569]; NHERF2 [HPRD, SPIKE; PMID 11948184, 16713569]; PDLIM1 [HINT, HPRD, IntAct, SPIKE; PMID 10753915, 33961781, 35271311, 16189514, 29892012, 16713569]; PIKFYVE [KEGG, Wang]; RELA [NetPath, SPIKE; PMID 18215660]; SACS [HPRD, SPIKE; PMID 16713569]; SSX2IP [KEGG, Wang]
17. Binding partners, no direction known: STAT1 [SPIKE; PMID 20936779]; TJP1 [DOMINO, HPRD, IntAct, SPIKE; PMID 16944923, 17145710]; TRIM3 [HPRD, Lit-BM-17, SPIKE; PMID 10673389, 15772161, 16713569]; USP6NL [HPRD, SPIKE; PMID 15152255, 16713569]; VCL [HINT, KEGG, Wang; PMID 15988023]; ZYX [KEGG, Wang]

Intercellular roles and location: ecm, extracellular, intracellular
NetPath pathways: Epidermal growth factor receptor (EGFR)